Reaction: S-Adenosyl-L-methionine + 4-(3-Methylbut-2-enyl)-L-tryptophan <-> S-Adenosyl-L-homocysteine + 4-(3-Methylbut-2-enyl)-L-abrine (SABIO-RK)

Aspergillus fumigatus: 4-dimethylallyltryptophan N-methyltransferase (EC 2.1.1.261), fgaMT (B6D5I7). Source: Ergot alkaloid biosynthesis in Aspergillus fumigatus. Overproduction and biochemical characterization of a 4-dimethylallyltryptophan N-methyltransferase (PMID 18678866).
  4-(3-Methylbut-2-enyl)-L-tryptophan + S-Adenosyl-L-methionine => S-Adenosyl-L-homocysteine + 4-(3-Methylbut-2-enyl)-L-abrine; rate law Michaelis-Menten; recombinant; 37 °C; kcat 2.41 s^-1, Km(S-Adenosyl-L-methionine) 0.0024 M, concentration(unknown compound) 0.01 mg/ml, concentration(S-Adenosyl-L-methionine) 0 to 0.01 M, concentration(4-(3-Methylbut-2-enyl)-L-tryptophan) 0.0005 M
  4-(3-Methylbut-2-enyl)-L-tryptophan + S-Adenosyl-L-methionine => 4-(3-Methylbut-2-enyl)-L-abrine + S-Adenosyl-L-homocysteine; rate law Michaelis-Menten; recombinant; 37 °C; kcat 1.62 s^-1, concentration(4-(3-Methylbut-2-enyl)-L-tryptophan) 0 to 0.0007 M, concentration(unknown compound) 0.01 mg/ml, Km(4-(3-Methylbut-2-enyl)-L-tryptophan) 0.00012 M, concentration(S-Adenosyl-L-methionine) 0.005 M